Caption: BRAF signalling. (a) BRAF functions in the mitogen-activated protein kinase (MAPK) signalling pathway, downstream of RAS. (b) Extracellular proliferative signals, such as growth factors (GF), activate receptor tyrosine kinases (RTKs), which in turn activate the RAS family. This induces dimerisation and activation of BRAF, leading to a signalling cascade of kinases, from MEK to ERK. Activated ERK can stimulate transcription, resulting in cell growth, proliferation, and survival. (c) Activating mutations in BRAF, such as BRAFV600E confer constitutive activation of the MAPK pathway and result in uncontrolled cell proliferation and, in some cases, metastasis. (d) Small-molecule BRAF inhibitors (BRAFi) selectively target BRAF and thus block mutant BRAF-induced activation of the MAPK signalling pathway that regulates the proliferation and survival of the tumour cells
Paper: Clinical Use of Molecular Biomarkers in Canine and Feline Oncology: Current and Future. Heike Aupperle-Lellbach, et al. Vet Sci. 2024 May;11(5). PMC11126050, F2
Pathway figure: BRAF signalling
